Gene cluster studied by experiment.
Organism: Bacteroides cellulosilyticus
Genome: CP012801.1, 3873827-3892680
Loci: BcellWH2_03032-BcellWH2_03042
Evidence: RNA-Seq
PMID: 23976882

Genes in order:

BcellWH2_03032 (btr_3), 1-867 (-): transcription factor, HTH_AraC,HTH_AraC,DBD-SUPERFAMILY + 0036286,DBD-SUPERFAMILY + 0035607
BcellWH2_03033 (sglT_3), 1024-2601 (+): transporter, TC 2.A.21.3.19
BcellWH2_03034, 2631-3662 (+): CAZyme, GH130_5
BcellWH2_03035 (btuB_7), 3910-7017 (+): transporter, TC 1.B.14.6.1
BcellWH2_03036, 7032-8540 (+): transporter, TC 8.A.46.1.4
BcellWH2_03037, 8555-9517 (+): hypothetical protein
BcellWH2_03038, 9526-10983 (+): CAZyme, GH173
BcellWH2_03039, 11011-12492 (+): CAZyme, GH173
BcellWH2_03040 (manA_3), 12503-13675 (+): CAZyme, GH26
BcellWH2_03041 (csxA_4), 13995-16592 (-): CAZyme, GH2
BcellWH2_03042 (bglX_12), 16602-18854 (-): CAZyme, GH3

This is beta-mannan degradation locus of Bacteroides cellulosilyticus (PUL0547).